large1, like-glycosyltransferase (Danio rerio)
==============================================

Lipid-related gene in the LIPID MAPS Proteome Database (LMP011855). Gene ID 446213. UniProt Q66PG2.

GO function: transferase activity, transferring glycosyl groups (IEA)
Domains: Glycosyl transferase, family 8; Nucleotide-diphospho-sugar transferases